Target: PSMC6
Organism: Homo sapiens
Identifier: P62333
Protein name: 26S proteasome regulatory subunit 10B

Regulation collected from pathway and interaction resources:
1. Signalling regulators without a cited paper, each inhibits PSMC6: SNCA [Wang]
2. Small molecules without a cited paper, each acts on PSMC6: 11556711, 25183872, 387447 [CancerDrugsDB]
3. Binding partners, no direction known: C1orf216 [HPRD, HuRI, IntAct; PMID 16189514, 32296183]; CCDC85B [HPRD, SPIKE; PMID 16189514]; CRK [HINT, HPRD, HuRI, IntAct, SPIKE; PMID 26871637, 16189514, 32296183, 16713569]; HSPB1 [HINT, InnateDB, Wang; PMID 12897149]; PAAF1 [HPRD, SPIKE, Wang; PMID 15831487, 17145710, 17353931]; PSMA1 [HINT, Macrophage, Wang; PMID 19490896, 27342858, 30479383, 15653075, 9620878, 9741626]; PSMA2 [HINT, Macrophage, Wang; PMID 27342858, 33961781, 35271311, 35477760, 15653075, 9620878, 9741626]; PSMA3 [HINT, Macrophage, SPIKE, Wang; PMID 27342858, 27428775, 27791164, 28292943, 28541292, 29636472, 30479383, 32783951, 35477760, 35858375, 15653075, 9620878, 9741626, 16713569]; PSMA4 [HINT, Macrophage, Wang; PMID 27342858, 35271311, 15653075, 9620878, 9741626]; PSMA5 [HINT, Macrophage, Wang; PMID 27342858, 35271311, 15653075, 9620878, 9741626]; PSMA6 [HINT, Macrophage, Wang; PMID 27342858, 27428775, 27791164, 28292943, 28541292, 29636472, 30479383, 32783951, 35477760, 35858375, 15653075, 9620878, 9741626]; PSMA7 [HINT, Macrophage, Wang; PMID 27342858, 35271311, 15653075, 9620878, 9741626]; PSMB1 [HINT, Macrophage, Wang; PMID 27342858, 35271311, 9620878, 9741626]; PSMB10 [Macrophage, Wang; PMID 15653075]; PSMB2 [HINT, Macrophage, Wang; PMID 27342858, 35271311, 35858375, 9620878, 9741626]; PSMB3 [HINT, Macrophage, Wang; PMID 27342858, 33961781, 35271311, 15653075, 9620878, 9741626]; PSMB4 [HINT, Macrophage, Wang; PMID 27342858, 33961781, 15653075, 9620878, 9741626]; PSMB5 [Macrophage, Wang; PMID 9620878, 9741626]; PSMB6 [Macrophage, Wang; PMID 15653075, 9620878, 9741626]; PSMB7 [HINT, Macrophage, Wang; PMID 27342858, 35271311, 15653075, 9620878, 9741626]; PSMB8 [Macrophage, Wang; PMID 15653075, 9620878, 9741626]; PSMB9 [Macrophage, Wang; PMID 15653075]; PSMC1 [HINT, IntAct, Macrophage, Wang; PMID 19490896, 26496610, 27342858, 27428775, 27791164, 28541292, 29636472, 30479383, 32783951, 35271311, 35477760, 35858375, 9476896]; PSMC2 [HINT, Macrophage, Wang; PMID 19490896, 22901813, 27342858, 27428775, 27791164, 28292943, 28541292, 29636472, 30479383, 35271311, 35477760, 35858375, 9476896]; PSMC3 [HINT, HuRI, IntAct, Macrophage, SPIKE, Wang; PMID 19490896, 27342858, 27428775, 27791164, 28292943, 28541292, 28689658, 29636472, 30479383, 32783951, 33961781, 35271311, 35477760, 35858375, 25416956, 32296183, 9476896, 16713569]; PSMC4 [HINT, IntAct, Macrophage, SPIKE, Wang; PMID 19490896, 27342858, 27428775, 27791164, 28292943, 28541292, 28689658, 29636472, 30479383, 32783951, 33961781, 35271311, 35477760, 35858375, 9476896]; PSMC5 [HINT, HuRI, IntAct, Macrophage, SPIKE, Wang; PMID 11361004, 16763564, 19490896, 27342858, 28292943, 33961781, 35271311, 35477760, 32296183, 9476896, 16713569]; PSMC6 [HINT, HPRD, HuRI, IntAct; PMID 15782218, 16501559, 28292943, 25416956, 32296183]; PSMD1 [HINT, Macrophage, Wang; PMID 19490896, 35271311, 9476896]; PSMD10 [HINT, IntAct, SPIKE, Wang; PMID 17353931, 19490896, 28689658, 33961781, 35271311, 17145710]
4. Binding partners, no direction known: PSMD11 [Macrophage, Wang; PMID 9476896]; PSMD12 [HINT, Wang; PMID 20890303, 27428775, 27791164, 28292943, 28541292, 29636472, 30479383, 32783951, 33961781, 35271311, 35477760, 35858375]; PSMD13 [HINT, IntAct, Macrophage, SPIKE, Wang; PMID 17353931, 28292943, 33961781, 35271311, 35477760, 9476896]; PSMD14 [HINT, Wang; PMID 26496610, 27428775, 27791164, 28292943, 28541292, 29636472, 30479383, 32783951, 35477760, 35858375]; PSMD2 [HINT, Macrophage, Wang; PMID 19490896, 33961781, 35271311, 9476896]; PSMD3 [HINT, Macrophage, Wang; PMID 33961781, 35271311, 9476896]; PSMD4 [HINT, IntAct, Macrophage, SPIKE, Wang; PMID 16990800, 30479383, 33961781, 35271311, 9476896]; PSMD5 [HINT, Macrophage, Wang; PMID 19490896, 33961781, 9476896]; PSMD6 [HINT, IntAct, Macrophage, SPIKE, Wang; PMID 17353931, 35271311, 9476896, 17145710]; PSMD7 [HINT, Macrophage, Wang; PMID 19490896, 19615732, 27428775, 27791164, 28292943, 28541292, 29636472, 30479383, 32783951, 35271311, 35477760, 35858375, 9476896]; PSMD8 [Macrophage, Wang; PMID 9476896]; PSMD9 [HINT, HPRD, HuRI, IntAct, SPIKE, Wang; PMID 19490896, 33961781, 35271311, 16189514, 21516116, 25416956, 31515488, 32296183]; PSME4 [HINT, Wang; PMID 18845680, 35271311]; SDCBP [HuRI, IntAct; PMID 25416956, 32296183]; UCHL5 [HINT, Wang; PMID 18922472, 19490896, 19615732, 33961781, 35271311]

Intercellular roles and location: intracellular